MNXR155116: EX cdpg

Reaction: Cyclic 2,3-bisphospho-D-glycerate (MNXM1103517) [side 1] = Cyclic 2,3-bisphospho-D-glycerate (MNXM1103517) [side 2]
Mass and charge balanced. Transport between compartments.
Compounds:
- Cyclic 2,3-bisphospho-D-glycerate (MNXM1103517; biggM:cdpg)

The same reaction in each source database:
- BiGG CDPGt: Cyclic 2,3-bisphospho-D-glycerate [cytosol] = Cyclic 2,3-bisphospho-D-glycerate [extracellular]
- BiGG EX_cdpg_e (EX cdpg): Cyclic 2,3-bisphospho-D-glycerate [model boundary] = Cyclic 2,3-bisphospho-D-glycerate [extracellular]
